Alprostadil
Glis glis, Comparative Toxicogenomics Database, MeSH D000527

Effects on cell and tissue processes:
- Alprostadil inhibits the reaction [ADA results in increased lipid catabolic process], in Adipocytes (PMID 7910434)
